# PDF
Organism: Homo sapiens

Complexes listed under this subunit:
1. PDF x4 [PDB; PDB:3g5p, PDB:3g5k]